Organism: Clostridium novyi NT
Source: RegPrecise 3
Regulator type: RNA regulatory element
Size: 6 genes in 3 operons
Method: comparative genomics reconstruction; positions are relative to the first gene's start codon

Regulated operons:
Operon metK
  Element: CATCTTATCAAGAGA... at -176 (score 95.4)
  metK (NT01CX_0516): S-adenosylmethionine synthetase (EC 2.5.1.6)
Operon metY-metA
  Element: TCTTATCAAGAGTGG... at -203 (score 99.7)
  metY (NT01CX_1210): O-acetylhomoserine sulfhydrylase (EC 2.5.1.49) / O-succinylhomoserine sulfhydrylase (EC 2.5.1.48)
  metA (NT01CX_1211): Homoserine O-succinyltransferase (EC 2.3.1.46)
Operon metN-metP-metQ
  Element: AGTCTTATCAAGAGA... at -181 (score 92.2)
  metN (NT01CX_0186): Methionine ABC transporter ATP-binding protein
  metP (NT01CX_0185): Methionine ABC transporter permease protein
  metQ (NT01CX_0184): Methionine ABC transporter substrate-binding protein

Regulon: SAM regulon
Biological process: Methionine biosynthesis
Effector: S-adenosylmethionine
Regulator family: RF00162
Regulog: SAM - Clostridiaceae
